Organism: Saccharomyces cerevisiae S288C
EC: 1.5.1.53
General function: Involved in methylenetetrahydrofolate reductase (NADPH) activity
Specific function: 5-methyltetrahydrofolate + NAD(P)(+) = 5,10- methylenetetrahydrofolate + NAD(P)H

## Reactions
5,10-Methylene-THF + NADPH + hydron => NADP + 5-Methyltetrahydrofolic acid

## Pathways
Methane metabolism (ec00680); One carbon pool by folate (ec00670)

## Metabolites
5-Methyltetrahydrofolic acid; 5,10-Methylene-THF; NADPH; NADP; (6R)-5,10-methylenetetrahydrofolic acid; hydron

## Gene Ontology
Function: catalytic activity; oxidoreductase activity; oxidoreductase activity, acting on the CH-NH group of donors; oxidoreductase activity, acting on the CH-NH group of donors, NAD or NADP as acceptor; methylenetetrahydrofolate reductase (NADPH) activity
Process: metabolic process; cellular metabolic process; cellular amino acid and derivative metabolic process; cellular amino acid metabolic process; oxidation reduction; sulfur amino acid metabolic process; methionine metabolic process

## References
PMID 8896269, PMID 9169869, PMID 9151978, PMID 10600168, PMID 11729203, PMID 14562106

Protein: Methylenetetrahydrofolate reductase 2 (MET13, YGL125W, UniProt P53128); also called YmL45